Equation: 3-(carbamoylamino)-2-methylpropanoate + H2O + 2 H(+) = (R)-3-amino-2-methylpropanoate + NH4(+) + CO2
Participants:
- 3-(carbamoylamino)-2-methylpropanoate [3-ureidoisobutyrate(1−)]: CHEBI:74414; formula C5H9N2O3, charge -1; SMILES CC(CNC(N)=O)C(=O)[O-]
- H2O [water]: CHEBI:15377; formula H2O, charge 0; SMILES O
- 2 x H(+) [hydron]: CHEBI:15378; formula H, charge 1; SMILES [H+]
- (R)-3-amino-2-methylpropanoate [(R)-3-aminoisobutyric acid zwitterion]: CHEBI:57731; formula C4H9NO2, charge 0; SMILES C[C@H](C[NH3+])C(=O)[O-]
- NH4(+) [ammonium]: CHEBI:28938; formula H4N, charge 1; SMILES [NH4+]
- CO2 [carbon dioxide]: CHEBI:16526; formula CO2, charge 0; SMILES O=C=O
Reaction SMILES (left to right): CC(CNC(N)=O)C(=O)[O-].[H]O[H].[H+].[H+]>>C[C@H](C[NH3+])C(=O)[O-].[H][N+]([H])([H])[H].O=C=O
Status: approved, chemically balanced.

Enzymes curated in Swiss-Prot (7 proteins, 7 organisms):
- Arabidopsis thaliana (Mouse-ear cress): PYD3 (Q8H183; by similarity)
- Dictyostelium discoideum (Social amoeba): pyd3 (Q964D8; by similarity)
- Drosophila melanogaster (Fruit fly): pyd3 (Q9VI04; physiological direction left-to-right; by similarity)
- Homo sapiens (Human): UPB1 (Q9UBR1; physiological direction left-to-right; curator inference; PMID:22525402, PMID:24526388)
- Mus musculus (Mouse): Upb1 (Q8VC97; by similarity)
- Pongo abelii (Sumatran orangutan) (Pongo pygmaeus abelii): UPB1 (Q5RBM6; by similarity)
- Rattus norvegicus (Rat): Upb1 (Q03248; by similarity)

Literature: PMID:24526388

Enzyme classification: EC 3.5.1.6, beta-ureidopropionase
Cross-references: Reactome R-HSA-73620.6; MetaCyc RXN-11210
Rhea entry RHEA:37339.
